Signaling Pathway for Butanol Production in Clostridium beijerinckii NRRL B-598 (SBML model, repository sybila/biodivine-boolean-models)

Publication: PMID 30718562, PMID 29843608

Compartments: extracellular; cytosol

Species
- phosphorylation [extracellular]: symbol S_3; fixed
- NAD(P)H [extracellular]: symbol S_12; fixed
- glucose [extracellular]: symbol S_22; fixed
- NADH [extracellular]: symbol S_24; fixed
- sigA [extracellular]: symbol S_29; fixed. σ factor; family sigma 70; GenBank locus tag in reference sequence NZ_CP011966.2: X276_22455
- PTS [extracellular]: symbol S_47; fixed. PTS converts carbohydrates into phosphoesters; containing genes: ptsI, ptsH, hprK, manIIAB, manIIC (X276_23240, X276_02985), manIID (X276_23235, X276_02990), manIIB, manIIA
- spoIIE [extracellular]: symbol S_49; fixed
- ctfA [cytosol]: symbol S_1; initial 0; levels 0-1. CoA transferase subunit A; part of the sol operon; KEGG: Cbei_3833, Cbei_2654
- spo0A [cytosol]: symbol S_2; initial 0; levels 0-1. sporulation stage 0 transcription factor. GenBank locus tag in reference sequence NZ_CP011966.2: X276_RS08400
- butyric acid [cytosol]: symbol S_4; initial 0; levels 0-1
- gap-pgk-tpi-pgm- X276_23705-eno [cytosol]: symbol S_5; initial 0; levels 0-1; fixed. Genes for the enzymes involved in the subsequent C-3 part of glycolysis
- sporulation [cytosol]: symbol S_6; initial 0; levels 0-1
- acetone [cytosol]: symbol S_7; initial 0; levels 0-1
- ack [cytosol]: symbol S_8; initial 0; levels 0-1. acetate kinase; X276_20705; Cbei_1165
- bcd [cytosol]: symbol S_9; initial 0; levels 0-1. butyryl-CoA dehydrogenase; K00248 ; KEGG: Cbei_0322
- ptb [cytosol]: symbol S_10; initial 0; levels 0-1. phosphate butyryltransferase; GenBank locus tag in reference sequence NZ_CP011966.2: X276_25645; Cbei_4899
- crt [cytosol]: symbol S_11; initial 0; levels 0-1. enoyl-CoA hydratase; K01715; KEGG: Cbei_0322
- sigF [cytosol]: symbol S_13; initial 0; levels 0-1. sporulation sigma factor SigF; GenBank locus tag in reference sequence NZ_CP011966.2: X276_22650
- sigG [cytosol]: symbol S_14; initial 0; levels 0-1. GenBank locus tag in reference sequence NZ_CP011966.2: X276_20920
- ferredoxin [cytosol]: symbol S_15; initial 0; levels 0-1
- butyrate [cytosol]: symbol S_16; initial 0; levels 0-1. n-butanoate https://biocyc.org/META/NEW-IMAGE?type=PATHWAY&object=PWY-6594
- acetoacetate [cytosol]: symbol S_17; initial 0; levels 0-1
- pgi [cytosol]: symbol S_18; initial 0; levels 0-1; fixed. Gene encodes a member of the glucose phosphate isomerase protein family. X276_25070
- pta [cytosol]: symbol S_19; initial 0; levels 0-1. Phosphate acetyltransferase; X276_20710; Cbei_1164
- acetoacetyl-CoA [cytosol]: symbol S_20; initial 0; levels 0-1
- bdhAB [cytosol]: symbol S_21; initial 0; levels 0-1. butanol dehydrogenase; K00100 Source: https://www.genome.jp/kegg-bin/show_pathway?org_name=cbe&mapno=00650&mapscale=1.0&show_description=hide
- spoIIA+p [cytosol]: symbol S_23; initial 0; levels 0-1. phosphorylaion spoIIA by spoIIAB
- sigK [cytosol]: symbol S_25; initial 0; levels 0-1. GenBank locus tag in reference sequence NZ_CP011966.2: X276_20950
- acetyl-CoA [cytosol]: symbol S_26; initial 0; levels 0-1
- 3-hydroxybutyryl-CoA [cytosol]: symbol S_27; initial 0; levels 0-1
- ctfB [cytosol]: symbol S_28; initial 0; levels 0-1. scoB; CoA transferase subunit B; part of the sol operon; K01029; KEGG: Cbei_3834, Cbei_2653
- sigE [cytosol]: symbol S_30; initial 0; levels 0-1. sporulation sigma factor SigE
- cell membrane [cytosol]: symbol S_31; initial 0; levels 0-1. It seemed that butanol could disrupt fluidity and function of the cell membrane. Destroyed cell membrane causes cell death
- acetaldehyde [cytosol]: symbol S_32; initial 0; levels 0-1
- fba [cytosol]: symbol S_33; initial 0; levels 0-1; fixed. fructose bisphosphate aldolase; X276_17335 and X276_11155; KEGG: Cbei_1903
- Rnf [cytosol]: symbol S_34; initial 0; levels 0-1; fixed. complex of genes: X276_14415, 14410, 14405, 14400, 14395, 14390, 14385
- ald [cytosol]: symbol S_35; initial 0; levels 0-1. aldehyde dehydrogenase, butanol (solvent) producer; part of the sol operon. GenBank locus tag in reference sequence NZ_CP011966.2: X276_RS20360; KEGG: Cbei_3832; key enzyme in the formation of butyraldehyde from butyryl-CoA; corresponding to adhE1 in C. acetobutylicum
- pyruvate [cytosol]: symbol S_36; initial 0; levels 0-1. Pyruvate is the product of glucose. Solvents (ABE) inhibit glucose uptake (due to the restriction of CellCollective inhibition of pyruvate instead of glucose)
- adhA [cytosol]: symbol S_37; initial 0; levels 0-1. alcohol dehydrogenase A; KEGG: Cbei_2181
- acetic acid [cytosol]: symbol S_38; initial 0; levels 0-1
- acetyl-p [cytosol]: symbol S_39; initial 0; levels 0-1
- glucose + PTS [cytosol]: symbol S_40; initial 0; levels 0-1
- AbrB [cytosol]: symbol S_41; initial 0; levels 0-1. GenBank locus tag in reference sequence NZ_CP011966.2: X276_01205
- sigH [cytosol]: symbol S_42; initial 0; levels 0-1
- crotonoyl-CoA [cytosol]: symbol S_43; initial 0; levels 0-1
- pfk [cytosol]: symbol S_44; initial 0; levels 0-1; fixed. 6-phosphofructokinase; X276_01370
- acetate [cytosol]: symbol S_45; initial 0; levels 0-1. https://biocyc.org/META/NEW-IMAGE?type=PATHWAY&object=PWY-6594
- spoIIAA [cytosol]: symbol S_46; initial 0; levels 0-1. GenBank locus tag in reference sequence NZ_CP011966.2: X276_22660 spoIIAA is dephophorylated by SPOIIAB -> unfunction; spoIIE phosphorylates spoIIAA and spoIIAA inactivated spoIIAB
- hbd [cytosol]: symbol S_48; initial 0; levels 0-1. 3-hydroxybutyryl-CoA dehydrogenase; K00074; KEGG: Cbei_0325
- buk1 [cytosol]: symbol S_50; initial 0; levels 0-1. Butyrate (acid) producer. GenBank locus tag in reference sequence NZ_CP011966.2: X276_RS01200; KEGG: Cbei_0204, Cbei_4006, Cbei_4609
- pfo [cytosol]: symbol S_51; initial 0; levels 0-1; fixed. pyruvate:ferredoxin (flavodoxin) oxidoreductase; GenBank locus tag in reference sequence NZ_CP011966.2: X276_03990; KEGG: Cbei_4318 (99% identity)
- butanal [cytosol]: symbol S_52; initial 0; levels 0-1. Butyralaldehyde
- thlA [cytosol]: symbol S_53; initial 0; levels 0-1. thiolase, acetyl-CoA acetyltransferase; K00626; KEGG: Cbei_0411
- lactate [cytosol]: symbol S_54; initial 0; levels 0-1. Lactate production occurs only when ferredoxin and hydrogenase level is reduced
- EtfAB [cytosol]: symbol S_55; initial 0; levels 0-1. electron-transferring flavoprotein complex
- ethanol [cytosol]: symbol S_56; initial 0; levels 0-1
- spoIIAB+p [cytosol]: symbol S_57; initial 0; levels 0-1
- butanol [cytosol]: symbol S_58; initial 0; levels 0-1
- lactic acid [cytosol]: symbol S_59; initial 0; levels 0-1
- spo0A+p [cytosol]: symbol S_60; initial 0; levels 0-1. phosphorylated sporulation stage 0 transcription factor.
- butyryl-CoA [cytosol]: symbol S_61; initial 0; levels 0-1. butanoyl-CoA
- adc [cytosol]: symbol S_62; initial 0; levels 0-1. acetoacetate decarboxylase; part of the sol operon; KEGG: Cbei_3835
- spoIIAB [cytosol]: symbol S_63; initial 0; levels 0-1. anti-sigma F factor; Cbei_0813; GenBank locus tag in reference sequence NZ_CP011966.2: X276_22655
- adhB [cytosol]: symbol S_64; initial 0; levels 0-1. alcohol dehydrogenase B; KEGG: Cbei_1722
- pyk [cytosol]: symbol S_65; initial 0; levels 0-1. pyruvate kinase; X276_01375
- butyryl-p [cytosol]: symbol S_66; initial 0; levels 0-1. Butyryl phosphate

Logical rules
- ctfA [cytosol]: level 1 if S_60 = 1; otherwise 0
   inputs: spo0A+p [cytosol] (activates)
- spo0A [cytosol]: level 1 if S_25 = 1 or S_60 = 1; otherwise 0
   inputs: sigK [cytosol] (activates), spo0A+p [cytosol] (activates)
- butyric acid [cytosol]: level 1 if S_66 = 1 and S_16 = 1 and not (S_6 = 1); otherwise 0
   inputs: sporulation [cytosol] (inhibits), butyryl-p [cytosol] (activates), butyrate [cytosol] (activates)
- sporulation [cytosol]: level 1 if S_60 = 1 and not (S_31 = 1) or S_30 = 1 and S_29 = 1 and not (S_31 = 1) or S_14 = 1 and S_29 = 1 and not (S_31 = 1) or S_42 = 1 and not (S_31 = 1) or S_25 = 1 and not (S_31 = 1) and S_29 = 1; otherwise 0
   inputs: cell membrane [cytosol] (inhibits), sigH [cytosol] (activates), sigK [cytosol] (activates), sigG [cytosol] (activates), sigE [cytosol] (activates), spo0A+p [cytosol] (activates), sigA [extracellular] (activates)
- acetone [cytosol]: level 1 if S_62 = 1 and not (S_6 = 1) or S_17 = 1 and not (S_6 = 1); otherwise 0
   inputs: acetoacetate [cytosol] (activates), adc [cytosol] (activates), sporulation [cytosol] (inhibits)
- ack [cytosol]: level 1 if not (S_60 = 1 or S_6 = 1); otherwise 0
   inputs: sporulation [cytosol] (inhibits), spo0A+p [cytosol] (inhibits)
- bcd [cytosol]: level 1 if not (S_60 = 1 or S_6 = 1); otherwise 0
   inputs: sporulation [cytosol] (inhibits), spo0A+p [cytosol] (inhibits)
- ptb [cytosol]: level 1 if not (S_6 = 1 or S_60 = 1); otherwise 0
   inputs: sporulation [cytosol] (inhibits), spo0A+p [cytosol] (inhibits)
- crt [cytosol]: level 1 if not (S_6 = 1 or S_60 = 1); otherwise 0
   inputs: sporulation [cytosol] (inhibits), spo0A+p [cytosol] (inhibits)
- sigF [cytosol]: level 1 if S_49 = 1 and not (S_63 = 1 and not (S_49 = 1)) or S_42 = 1 and not (S_63 = 1 and not (S_49 = 1)); otherwise 0
   inputs: spoIIAB [cytosol] (inhibits), sigH [cytosol] (activates), spoIIE [extracellular] (dual effect)
- sigG [cytosol]: level 1 if S_30 = 1; otherwise 0
   inputs: sigE [cytosol] (activates)
- ferredoxin [cytosol]: level 1 if S_34 = 1; otherwise 0
   inputs: EtfAB [cytosol] (inhibits), Rnf [cytosol] (activates)
- butyrate [cytosol]: level 1 if S_50 = 1 and not (S_16 = 1) or S_10 = 1 and not (S_16 = 1) or S_40 = 1 and not (S_16 = 1); otherwise 0
   inputs: glucose + PTS [cytosol] (activates), ptb [cytosol] (activates), buk1 [cytosol] (activates), butyrate [cytosol] (inhibits)
- acetoacetate [cytosol]: level 1 if S_20 = 1 or S_1 = 1 or S_28 = 1; otherwise 0
   inputs: acetoacetyl-CoA [cytosol] (activates), ctfA [cytosol] (activates), ctfB [cytosol] (activates)
- pta [cytosol]: level 1 if not (S_60 = 1 or S_6 = 1); otherwise 0
   inputs: sporulation [cytosol] (inhibits), spo0A+p [cytosol] (inhibits)
- acetoacetyl-CoA [cytosol]: level 1 if S_26 = 1 or S_48 = 1 or S_28 = 1 or S_53 = 1; otherwise 0
   inputs: thlA [cytosol] (activates), acetyl-CoA [cytosol] (activates), hbd [cytosol] (activates), ctfB [cytosol] (activates)
- bdhAB [cytosol]: level 1 if S_60 = 1; otherwise 0
   inputs: spo0A+p [cytosol] (activates)
- spoIIA+p [cytosol]: level 1 if S_63 = 1 and S_46 = 1; otherwise 0
   inputs: spoIIAB [cytosol] (activates), spoIIAA [cytosol] (activates)
- sigK [cytosol]: level 1 if S_14 = 1; otherwise 0
   inputs: sigG [cytosol] (activates)
- acetyl-CoA [cytosol]: level 1 if S_53 = 1 or S_36 = 1 or S_45 = 1 and S_20 = 1 or S_51 = 1; otherwise 0
   inputs: pyruvate [cytosol] (activates), pfo [cytosol] (activates), thlA [cytosol] (activates), acetate [cytosol] (activates), acetoacetyl-CoA [cytosol] (activates)
- 3-hydroxybutyryl-CoA [cytosol]: level 1 if S_48 = 1 or S_20 = 1 or S_11 = 1; otherwise 0
   inputs: crt [cytosol] (activates), acetoacetyl-CoA [cytosol] (activates), hbd [cytosol] (activates)
- ctfB [cytosol]: level 1 if S_60 = 1; otherwise 0
   inputs: spo0A+p [cytosol] (activates)
- sigE [cytosol]: level 1 if S_13 = 1 or S_60 = 1; otherwise 0
   inputs: sigF [cytosol] (activates), spo0A+p [cytosol] (activates)
- cell membrane [cytosol]: level 1 if S_16 = 1 and not (S_7 = 1 or S_56 = 1) or S_22 = 1 and not (S_58 = 1 or S_7 = 1 or S_56 = 1); otherwise 0
   inputs: butanol [cytosol] (inhibits), acetone [cytosol] (inhibits), glucose [extracellular] (activates), ethanol [cytosol] (inhibits), butyrate [cytosol] (activates)
- acetaldehyde [cytosol]: level 1 if S_35 = 1 or S_26 = 1; otherwise 0
   inputs: acetyl-CoA [cytosol] (activates), ald [cytosol] (activates)
- ald [cytosol]: level 1 if S_25 = 1 or S_60 = 1; otherwise 0
   inputs: sigK [cytosol] (activates), spo0A+p [cytosol] (activates)
- pyruvate [cytosol]: level 1 if S_33 = 1 or S_18 = 1 or S_40 = 1 or S_65 = 1 or S_5 = 1; otherwise 0
   inputs: gap-pgk-tpi-pgm- X276_23705-eno [cytosol] (activates), glucose + PTS [cytosol] (activates), pgi [cytosol] (activates), fba [cytosol] (activates), pyk [cytosol] (activates)
- adhA [cytosol]: level 1 if S_60 = 1; otherwise 0
   inputs: spo0A+p [cytosol] (activates)
- acetic acid [cytosol]: level 1 if S_39 = 1 and S_45 = 1 and not (S_6 = 1); otherwise 0
   inputs: acetyl-p [cytosol] (activates), sporulation [cytosol] (inhibits), acetate [cytosol] (activates)
- acetyl-p [cytosol]: level 1 if S_26 = 1; otherwise 0
   inputs: acetyl-CoA [cytosol] (activates)
- glucose + PTS [cytosol]: level 1 if S_47 = 1 and S_31 = 1 and S_22 = 1 and not (S_6 = 1 and not (S_31 = 1)) or S_22 = 1 and S_31 = 1 and S_47 = 1 and not (S_6 = 1 and not (S_31 = 1)); otherwise 0
   inputs: cell membrane [cytosol] (dual effect), sporulation [cytosol] (inhibits), PTS [extracellular] (activates), glucose [extracellular] (activates)
- AbrB [cytosol]: level 1 if not (S_60 = 1); otherwise 0
   inputs: spo0A+p [cytosol] (inhibits)
- sigH [cytosol]: level 1 if S_29 = 1; otherwise 0
   inputs: AbrB [cytosol] (inhibits), sigA [extracellular] (activates)
- crotonoyl-CoA [cytosol]: level 1 if S_11 = 1 or S_15 = 1 or S_27 = 1; otherwise 0
   inputs: crt [cytosol] (activates), ferredoxin [cytosol] (activates), 3-hydroxybutyryl-CoA [cytosol] (activates)
- acetate [cytosol]: level 1 if S_8 = 1 or S_40 = 1 and S_7 = 1 or S_19 = 1 and S_7 = 1; otherwise 0
   inputs: acetone [cytosol] (activates), glucose + PTS [cytosol] (activates), pta [cytosol] (activates), ack [cytosol] (activates)
- spoIIAA [cytosol]: level 1 if S_49 = 1 or S_60 = 1 and S_42 = 1; otherwise 0
   inputs: sigH [cytosol] (activates), spoIIE [extracellular] (activates), spo0A+p [cytosol] (activates)
- hbd [cytosol]: level 1 if not (S_6 = 1 or S_60 = 1); otherwise 0
   inputs: sporulation [cytosol] (inhibits), spo0A+p [cytosol] (inhibits)
- buk1 [cytosol]: level 1 if not (S_60 = 1 or S_6 = 1); otherwise 0
   inputs: sporulation [cytosol] (inhibits), spo0A+p [cytosol] (inhibits)
- butanal [cytosol]: level 1 if S_61 = 1 or S_21 = 1 or S_35 = 1; otherwise 0
   inputs: bdhAB [cytosol] (activates), butyryl-CoA [cytosol] (activates), ald [cytosol] (activates)
- thlA [cytosol]: level 1 if S_60 = 1; otherwise 0
   inputs: butyryl-CoA [cytosol] (inhibits), spo0A+p [cytosol] (activates)
- lactate [cytosol]: level 1 if S_36 = 1 and not (S_15 = 1); otherwise 0
   inputs: pyruvate [cytosol] (activates), ferredoxin [cytosol] (inhibits)
- EtfAB [cytosol]: level 1 if S_24 = 1; otherwise 0
   inputs: NADH [extracellular] (activates)
- ethanol [cytosol]: level 1 if S_37 = 1 and not (S_35 = 1 or S_6 = 1) or S_32 = 1 and not (S_35 = 1 or S_6 = 1) or S_64 = 1 and not (S_35 = 1 or S_6 = 1); otherwise 0
   inputs: adhA [cytosol] (activates), adhB [cytosol] (activates), sporulation [cytosol] (inhibits), acetaldehyde [cytosol] (activates), ald [cytosol] (inhibits)
- spoIIAB+p [cytosol]: level 1 if S_63 = 1 and S_3 = 1 or S_3 = 1 and S_63 = 1; otherwise 0
   inputs: spoIIAB [cytosol] (activates), phosphorylation [extracellular] (activates)
- butanol [cytosol]: level 1 if S_21 = 1 and not (S_6 = 1) or S_64 = 1 and not (S_6 = 1) or S_12 = 1 and not (S_6 = 1) or S_52 = 1 and not (S_6 = 1) or S_37 = 1 and not (S_6 = 1); otherwise 0
   inputs: adhA [cytosol] (activates), adhB [cytosol] (activates), bdhAB [cytosol] (activates), sporulation [cytosol] (inhibits), butanal [cytosol] (activates), NAD(P)H [extracellular] (activates)
- lactic acid [cytosol]: level 1 if S_54 = 1 and not (S_6 = 1); otherwise 0
   inputs: sporulation [cytosol] (inhibits), lactate [cytosol] (activates)
- spo0A+p [cytosol]: level 1 if S_2 = 1 and S_3 = 1 and not (S_6 = 1) or S_29 = 1 and S_2 = 1 and S_3 = 1 and not (S_6 = 1) or S_3 = 1 and S_2 = 1 and not (S_6 = 1); otherwise 0
   inputs: spo0A [cytosol] (activates), phosphorylation [extracellular] (activates), sporulation [cytosol] (inhibits), sigA [extracellular] (activates)
- butyryl-CoA [cytosol]: level 1 if S_9 = 1 or S_16 = 1 and S_20 = 1 or S_35 = 1 or S_55 = 1 or S_43 = 1; otherwise 0
   inputs: bcd [cytosol] (activates), acetoacetyl-CoA [cytosol] (activates), crotonoyl-CoA [cytosol] (activates), EtfAB [cytosol] (activates), ald [cytosol] (activates), butyrate [cytosol] (activates)
- adc [cytosol]: level 1 if S_60 = 1; otherwise 0
   inputs: spo0A+p [cytosol] (activates)
- spoIIAB [cytosol]: level 1 if S_60 = 1 and S_42 = 1 and not (S_46 = 1 and S_49 = 1); otherwise 0
   inputs: sigH [cytosol] (activates), spoIIAA [cytosol] (inhibits), spoIIE [extracellular] (inhibits), spo0A+p [cytosol] (activates)
- adhB [cytosol]: level 1 if S_60 = 1; otherwise 0
   inputs: spo0A+p [cytosol] (activates)
- pyk [cytosol]: level 1 if S_44 = 1; otherwise 0
   inputs: pfk [cytosol] (activates)
- butyryl-p [cytosol]: level 1 if S_61 = 1; otherwise 0
   inputs: butyryl-CoA [cytosol] (activates)